Measured equilibrium constants and enthalpies of enzyme-catalysed reactions
pyridoxine(aq) + NADP(ox)(aq) = pyridoxal(aq) + NADP(red)(aq)
  88GUI/SNE Method: spectrophotometry.
  - K' 0.0071, T 298.15 K, pH 9, rating B
  - K' 3.9E-06, T 298.15 K, pH 6, rating B

Thermodynamics of the reactions of pyridoxine 4-dehydrogenase (EC 1.1.1.65), NIST TECRDB.